metal-nicotianamine transporter
KEGG ortholog K28863
Symbol: YSL-NA

## Genes in model organisms
- Arabidopsis thaliana (thale cress): YSL8, YSL7, YSL5, YSL6, YSL1, YSL2, YSL4, YSL3
- Oryza sativa japonica (Japanese rice): osysl1, osysl18, osysl7, osysl8, OsYSL2, osysl6, osysl5, OsYSL13, osysl12, osysl11, osysl9, OsJ_16603, osysl3, OsJ_17816, osysl17, OsYSL14
